A KEGG ortholog group

[Pathways]
* Quorum sensing (map02024)
* Protein export (map03060)
* Bacterial secretion system (map03070)

[Diseases]
* Neutropenic disorders (H00100)

[Functional classification]
* KEGG Orthology (KO) > Brite Hierarchies > Protein families: signaling and cellular processes > Secretion system
* Enzymes > 3. Hydrolases > 3.6  Acting on acid anhydrides > 3.6.5  Acting on GTP to facilitate cellular and subcellular movement > 3.6.5.4  signal-recognition-particle GTPase
* Secretion system > Sec (secretion) system > Prokaryotic Sec-SRP core components
* Secretion system > Sec (secretion) system > Eukaryotic Sec-SRP protein

This ortholog is signal recognition particle subunit SRP54.
KEGG ortholog K03106
Symbol: SRP54, ffh
EC: 3.6.5.4

[Genes in model organisms]
* Homo sapiens (human): SRP54
* Mus musculus (house mouse): Srp54c, Srp54a, Srp54b
* Drosophila melanogaster (fruit fly): Srp54k
* Caenorhabditis elegans (nematode): F21D5.7
* Saccharomyces cerevisiae (budding yeast): SRP54
* Arabidopsis thaliana (thale cress): ATHSRP54A, AT1G48900, CPSRP54, AT5G49500, AT5G66970
* Escherichia coli K-12 MG1655: ffh
* Bacillus subtilis subsp. subtilis 168: ffh
* Rattus norvegicus (rat): Srp54a
* Danio rerio (zebrafish): srp54
* Schizosaccharomyces pombe (fission yeast): srp54
* Oryza sativa japonica (Japanese rice): 4324712, 4339274, 4349809, 9267495
* Mycobacterium tuberculosis H37Rv: ffh
* Pseudomonas aeruginosa PAO1: ffh
* Synechocystis sp. PCC 6803: ffh

[Cross-references]
* COG: COG0541
* TC: 3.A.5.1 3.A.5.2 3.A.5.7 3.A.5.8 3.A.5.9

[References]
* Freymann DM et al. Structure of the conserved GTPase domain of the signal recognition particle. Nature 385:361-4 (1997) PMID:9002524
* Pool MR. Getting to the membrane: how is co-translational protein targeting to the endoplasmic reticulum regulated? Biochem Soc Trans 31:1232-7 (2003) doi:10.1042/bst0311232
* Froderberg L et al. Targeting and translocation of two lipoproteins in Escherichia coli via the SRP/Sec/YidC pathway. J Biol Chem 279:31026-32 (2004) doi:10.1074/jbc.M403229200
* Gowda K et al. Protein SRP54 of human signal recognition particle: cloning, expression, and comparative analysis of functional sites. Gene 207:197-207 (1998) PMID:9511762
